(2S,3S,7R)-2,3-diamino-8-(1-carbamoyl-2-iminoimidazolidin-4-yl)-7-hydroxyoctanoate (cpd35970) in ModelSEED biochemistry

formula C12H25N6O4, charge 1, mass 317.367; SMILES NC(=O)N1CC(C[C@H](O)CCC[C@H]([NH3+])[C@H]([NH3+])C(=O)[O-])N=C1N; InChIKey PDYAFMBYZDKRQQ-UXGQUHLOSA-O

MetaCyc CPD-18229

Formed in:
- Carbamoylphosphate + (2S,3S,7R)-2-amino-3-amino-7-hydroxy-8-(2-iminoimidazolidin-4-yl)octanoate => Phosphate + (2S,3S,7R)-2,3-diamino-8-(1-carbamoyl-2-iminoimidazolidin-4-yl)-7-hydroxyoctanoate (rxn40902, EC 2.1.3.-)
- 8 NADPH + L-Glutamate + 10 H+ + Carbamoylphosphate + Glycocyamine + 2 Malonyl-acyl-carrierprotein- + Aminomalonyl-PCP <=> 5 H2O + 8 NADP + Phosphate + CO2 + 2-Oxoglutarate + 3 ACP + (2S,3S,7R)-2,3-diamino-8-(1-carbamoyl-2-iminoimidazolidin-4-yl)-7-hydroxyoctanoate (rxn48391)
Consumed in:
- Ala-Val + (2S,3S,7R)-2,3-diamino-8-(1-carbamoyl-2-iminoimidazolidin-4-yl)-7-hydroxyoctanoate <=> H2O + H+ + 6-dehydroguadinomine B (rxn41293)